Possible Homo sapiens genes, matched automatically to the figure's text: CAD, COMT, AN

Caption: Extended compartmentalized lignin pathway model in B. distachyon. Conversion of p-coumaric acid to p-coumaroyl CoA by 4CL and diffusion flux D9 are necessary to explain label incorporation into H-lignin in experiments with labeled phenylalanine. Conversion of p-coumaric acid to caffeic acid by C3H and the diffusion flux D10 are necessary to explain label incorporation into ferulic acid in the same labeling experiments with phenylalanine. The metabolic channel in the ER compartment keeps some of the 13C-label from being diluted by the cytosol diffusion fluxes and permits preferential incorporation of phenylalanine and tyrosine in S- and G-lignin
Paper: Mathematical models of lignin biosynthesis. Mojdeh Faraji, et al. Biotechnol Biofuels. 2018;11:34. PMC5806469, F5
Pathway figure: Extended compartmentalized lignin pathway model in B
